# T-box(Phe) regulon

Organism: Bacillus pumilus SAFR-032
Source: RegPrecise 3
Regulator type: RNA regulatory element
Size: 2 genes in 1 operons
Method: comparative genomics reconstruction; positions are relative to the first gene's start codon

Regulated operons:
- pheS-pheT. Element: TTTAAAAACCATGAT... at -334 (score 73.1). Genes: pheS (BPUM_2522): Phenylalanyl-tRNA synthetase alpha chain (EC 6.1.1.20); pheT (BPUM_2521): Phenylalanyl-tRNA synthetase beta chain (EC 6.1.1.20).

Biological process: Amino acid metabolism
Effector: Phe-tRNA
Regulator family: RF00230
Regulog: T-box(Phe) - Bacillales
